Ortholog: serine carboxypeptidase-like 8
KEGG ortholog K09757
Symbol: SCPL8, SNG1
EC: 3.4.16.-, 2.3.1.92

[Reactions catalysed]
  1-O-Sinapoyl-beta-D-glucose + (S)-Malate <=> D-Glucose + Sinapoyl malate (R03323)

[Pathways]
  Phenylpropanoid biosynthesis (map00940)
  Biosynthesis of secondary metabolites (map01110)

[Functional classification]
  KEGG Orthology (KO) > Brite Hierarchies > Protein families: metabolism > Peptidases and inhibitors
  Enzymes > 2. Transferases > 2.3  Acyltransferases > 2.3.1  Transferring groups other than aminoacyl groups > 2.3.1.92  sinapoylglucose---malate O-sinapoyltransferase
  Peptidases and inhibitors > Serine peptidases > Family S10

[Genes in model organisms]
  Arabidopsis thaliana (thale cress): SNG1

[Cross-references]
  GO: 0004185 0016754

[References]
  Lehfeldt C et al. Cloning of the SNG1 gene of Arabidopsis reveals a role for a serine carboxypeptidase-like protein as an acyltransferase in secondary metabolism. Plant Cell 12:1295-306 (2000) doi:10.1105/tpc.12.8.1295
